Pathway figure: The canonical and non-canonical autophagy pathways
Paper: Protection against lupus-like inflammatory disease is in the LAP of non-canonical autophagy. Thomas. Scambler, et al. Ann Transl Med. 2016 Dec;4(24):513. PMC5233484, F1
Possible Homo sapiens genes, matched automatically to the figure's text: LAP, ATG5, ATG7, ULK1

Caption: The canonical and non-canonical autophagy pathways. Apoptotic cell debris is phagocytosed and directed to the LAP pathway of autophagy. When the contents of phagosomes escape into the cytoplasm, canonical autophagy is the preferred pathway. Both pathways share certain proteins (green), whereas some are canonical specific (pink) and some are specific to the LAP pathway (purple). LAP, LC3-associated phagocytosis; Tim4, T cell immunoglobulin- and mucin domain-containing molecule-4; ATG, autophagy-related; Nox2, NADPH oxidase; Fip200, FAK family-interacting protein of 200 kDa; Ulk1, uncoordinated (Unc)-51-like kinase 1; LC3, Microtubule-associated protein 1A/1B-light chain 3.
